RPS6KB1 (ribosomal protein S6 kinase, 70kDa, polypeptide 1)
Signalling relations curated in SPIKE. Organism: Homo sapiens.

Member of: RPS6KB1/2 (family)
Upstream: MTOR activates (+) RPS6KB1 by phosphorylation [Burnett 1998, PMID 9465032]
Downstream: RPS6KB1 activates (+) RPS6 by phosphorylation [Ferrari 1994, PMID 7705100]
Downstream: RPS6KB1 regulates (effect not stated) MTOR by phosphorylation [Chiang 2005, PMID 15899889]
Downstream: RPS6KB1 activates (+) UBTF by phosphorylation [Hannan 2003, PMID 14612424]
Downstream: RPS6KB1 inhibits (-) MDM2 by physical interaction [Lai 2010, PMID 20657550]
Downstream: RPS6KB1 inhibits (-) BAD by phosphorylation [Danial 2008, PMID 19641507]
Interacts with: PDK1 [PMID 17110931]; PDPK1 [PMID 11438723]; CDC42 [PMID 11438723]; COASY [PMID 15589845]; PPP2CA [PMID 11438723]; AKT1 [PMID 11438723]; RAC1 [PMID 11438723]; MAPT (IP) [PMID 16364302]